CHOLINE transport in Acinetobacter baumannii AYE
Subsystem of iCN718, a genome-scale metabolic model of Acinetobacter baumannii AYE. It holds 1 reaction and 4 genes.

1. Choline transport via proton symport
   Choline C5H14NO [extracellular space] + H+ [extracellular space] → Choline C5H14NO [cytosol] + H+ [cytosol]
   Genes: ABAYE_RS14755 or (ABAYE_RS14280 or ABAYE_RS14285 or ABAYE_RS01470)